An enzyme

Reaction
* (2S,3R)-3-hydroxybutane-1,2,3-tricarboxylate = (Z)-but-2-ene-1,2,3-tricarboxylate + H2O

Reactions in KEGG
* (2S,3R)-3-Hydroxybutane-1,2,3-tricarboxylate <=> (Z)-But-2-ene-1,2,3-tricarboxylate + H2O (R04425)

Substrates
* (2S,3R)-3-hydroxybutane-1,2,3-tricarboxylate

Products
* (Z)-but-2-ene-1,2,3-tricarboxylate; H2O

Pathways
* Propanoate metabolism (map00640)
* Metabolic pathways (map01100)
* Microbial metabolism in diverse environments (map01120)

The enzyme described above: 2-methylisocitrate dehydratase
EC 4.2.1.99
Class: Lyases > Carbon-oxygen lyases > Hydro-lyases
Systematic name: (2S,3R)-3-hydroxybutane-1,2,3-tricarboxylate hydro-lyase [(Z)-but-2-ene-1,2,3-tricarboxylate-forming]
Also called: (2S,3R)-3-hydroxybutane-1,2,3-tricarboxylate hydro-lyase

Comment
* The enzyme from the fungus Yarrowia lipolytica (Saccharomycopsis) does not act on isocitrate.

Orthologs
* aconitate hydratase A / 2-methylisocitrate dehydratase (acnA, K27802): E. coli acnA
* aconitate hydratase 2 / 2-methylisocitrate dehydratase (acnB, K01682): E. coli acnB

History
* EC 4.2.1.99 created 1999

References
* Aoki H et al. Isolation of 2-methylisocitrate dehydratase, a new enzyme serving in the methylcitric acid cycle for propionate metabolism, from Yarrowia lipolytica. Biosci Biotechnol Biochem 59:1825-1828 (1995)
* Tabuchi T et al. Characteristics of 2-methylisocitrate dehydratase, isolated from Yarrowia lipolytica, in comparison to aconitase. Biosci Biotechnol Biochem 59:2013-2017 (1995)
